Pathway figure: Mechanisms by which NAD+ modulates TGFB1
Paper: Identification of a Novel Pathway of Transforming Growth Factor-β1 Regulation by Extracellular NAD+ in Mouse Macrophages. Ruben Zamora, et al. J Biol Chem. 2012 Sep 7;287(37):31003-31014. PMC3438933, FIGURE 8
Automatic matches of the figure's words to Homo sapiens gene names (unchecked): AMBP, TGFB1, RYR1

Caption: Mechanisms by which NAD+ modulates TGF-β1. Exposure to extracellular NAD+ increases both the expression and activation of TGF-β1. NAD+ signals through cADPR and Ca2+ to activate TGF-β1, which can then auto-induce its own mRNA production, leading to increased expression of latent TGF-β1 protein. The effect of NAD+ depends on the prior conversion to cADPR, an effect antagonized by the cADPR antagonist 8-Br-cADPR. The effects of NAD+ and cADPR require Ca2+ mobilization, are mimicked by Ca2+ agonists (Bradykinin, Ionomycin) and are inhibited by Ca2+ antagonists (BAPTA, Verapamil). Mechanistic mathematical modeling of the complex effects of NAD+/cADPR/Ca2+ on TGF-β1 suggests a Ca2+-independent pathway for NAD+signaling as well as a slow mechanism for inhibition of TGF-β1 activation that is induced at high levels of Ca2+.
